Regulated entity: KATNB1
Type: protein
Organism: Homo sapiens
Identifier: Q9BVA0
Protein name: Katanin p80 WD40 repeat-containing subunit B1

Curated causal relations that act on it:
- KATNA1 (Katanin p60 ATPase-containing subunit A1) up-regulates the activity of KATNB1 by binding.
  Evidence (PMID 10751153; Homo sapiens, HeLa cell): In its active ATP-bound state, KATNA1 forms hexameric rings capable of binding to and severing microtubule polymers. Typically, KATNA1 binding to KATNB1 enhances severing, likely due to KATNB1 increasing the stability of the KATNA1 hexamer
- KATNAL2 (Katanin p60 ATPase-containing subunit A-like 2) up-regulates the activity of KATNB1 by binding.
  Evidence (PMID 10751153; Homo sapiens, HeLa cell): Katanin, a heterodimeric microtubule-severing ATPase, is found localized at mitotic spindle poles. In this paper we demonstrate that human p60 katanin and the C-terminal domain of human p80 katanin both bind microtubules in vitro. Association of these two proteins results in an increased microtubule affinity and increased microtubule-severing activity in vitro. Association of these subunits in transfected HeLa cells increases microtubule disassembly activity and targeting to spindle poles.